Reaction: NADP+ + Reduced rubredoxin <-> H+ + NADPH + Oxidized rubredoxin (SABIO-RK)
Pathways: Fatty acid metabolism
KEGG Reaction: R02002

Clostridium acetobutylicum: rubredoxin---NAD+ reductase (EC 1.18.1.1).
  - Oxidized rubredoxin + H+ + NADPH => Reduced rubredoxin + NADP+; rate law Michaelis-Menten; recombinant; pH 7, 25 °C; Vmax 0.008667 katal g^-1, concentration(NADPH) 0.0001 to 0.0095 M, concentration(Oxidized rubredoxin) 1.66e-05 M, kcat 366 s^-1, Km(NADPH) 0.00207 M, kcat/Km(NADPH) 1.77e+05 M^-1 s^-1
Also curated for: Clostridium acetobutylicum EC 1.18.1.1 rubredoxin---NAD+ reductase (PMID 11444870).